# STXBP/unc-18/SEC1
Organism: Homo sapiens
Source: UniProt family, family

Members (8):
SCFD1, SCFD2, STXBP1, STXBP2, STXBP3, VPS33A, VPS33B, VPS45